Stachyose
KEGG compound C01613

[Properties]
Formula: C24H42O21
Exact mass: 666.2219
Mol weight: 666.58

[Reactions]
alpha-D-Galactosyl-(1->3)-1D-myo-inositol + Raffinose <=> myo-Inositol + Stachyose (R03418, EC 2.4.1.67)
Stachyose + H2O <=> Raffinose + D-Galactose (R03634, EC 3.2.1.22)
Stachyose + H2O <=> D-Gal alpha 1->6D-Gal alpha 1->6D-Glucose + D-Fructose (R03635, EC 3.2.1.26)

[Pathways]
Galactose metabolism (map00052)
Metabolic pathways (map01100)

[Comment]
Same as: G00278

[Cross-references]
CAS: 10094-58-3 470-55-3
PubChem: 4765
ChEBI: 17164
KNApSAcK: C00001150
J-GLOBAL: J5.938B
